SURF2: innate immunity interactions
Curated in InnateDB. Organism: Homo sapiens.

APP physically associates with SURF2 (physical association). protein array, PMID 21832049